MNXR105284: Zymosterol reductase

Reaction: H(+) (MNXM1) + zymosterol (MNXM738369) + NADPH (MNXM738702) = 5alpha-cholest-8-en-3beta-ol (MNXM2494) + NADP(+) (MNXM5)
Mass and charge balanced.
Compounds:
- H(+) (MNXM1; mnx:PROTON), H, charge 1, SMILES [H+]
- zymosterol (MNXM738369; chebi:18252), C27H44O, charge 0, SMILES CC(C)=CCC[C@@H](C)[C@H]1CC[C@H]2C3=C(CC[C@]12C)[C@@]1(C)CC[C@H](O)C[C@@H]1CC3
- NADPH (MNXM738702; chebi:57783), C21H26N7O17P3, charge -4, SMILES NC(=O)C1=CN([C@@H]2O[C@H](COP(=O)([O-])OP(=O)([O-])OC[C@H]3O[C@@H](N4C=NC5=C4N=CN=C5N)[C@H](OP(=O)([O-])[O-])[C@@H]3O)[C@@H](O)[C@H]2O)C=CC1
- 5alpha-cholest-8-en-3beta-ol (MNXM2494; chebi:16608), C27H46O, charge 0, SMILES CC(C)CCC[C@@H](C)[C@H]1CC[C@H]2C3=C(CC[C@]12C)[C@@]1(C)CC[C@H](O)C[C@@H]1CC3
- NADP(+) (MNXM5; chebi:58349), C21H25N7O17P3, charge -3, SMILES NC(=O)C1=CC=C[N+]([C@@H]2O[C@H](COP(=O)([O-])OP(=O)([O-])OC[C@H]3O[C@@H](N4C=NC5=C4N=CN=C5N)[C@H](OP(=O)([O-])[O-])[C@@H]3O)[C@@H](O)[C@H]2O)=C1
EC numbers: 1.3.1.72 (Delta(24)-sterol reductase)

The same reaction in each source database:
- BiGG ZYMSTR (Zymosterol reductase): Nicotinamide adenine dinucleotide phosphate + 5alpha-cholest-8-en-3beta-ol = H+ + Nicotinamide adenine dinucleotide phosphate - reduced + Zymosterol C27H44O
- BiGG r1380 (Delta24-sterol reductase Biosynthesis of steroids): Nicotinamide adenine dinucleotide phosphate + 5alpha-cholest-8-en-3beta-ol = H+ + Nicotinamide adenine dinucleotide phosphate - reduced + Zymosterol C27H44O
- KEGG R07498: Zymosterol + NADPH + H+ <=> 5alpha-Cholest-8-en-3beta-ol + NADP+
- Rhea 36399: 5alpha-cholest-8-en-3beta-ol + NADP(+) = zymosterol + NADPH + H(+)
- ModelSEED rxn03007 (R07498): NADP + Zymostenol = NADPH + H+ + Zymosterol
- VMH r1380: h + Nicotinamide adenine dinucleotide phosphate - reduced + zymosterol => Nicotinamide adenine dinucleotide phosphate + 5alpha-cholest-8-en-3beta-ol
